CMP-3-deoxy-D-manno-octulosonate biosynthesis in Rickettsia bellii (strain OSU 85-389)

Class: Nucleotide-sugar biosynthesis

Sub-pathway: CMP-3-deoxy-D-manno-octulosonate from 3-deoxy-D-manno-octulosonate and CTP
Step 1 of 1: 3-deoxy-manno-octulosonate cytidylyltransferase, gene kdsB (A1I_03715), UniProt A8GW69, EC 2.7.7.38
  3-deoxy-alpha-D-manno-oct-2-ulosonate + CTP = CMP-3-deoxy-beta-D-manno-octulosonate + diphosphate [RHEA:23448]
  Location: Cytoplasm
  Evidence for the pathway: by sequence model
